Zfp706: innate immunity interactions
Curated in InnateDB. Organism: Mus musculus.

- Zfp706 interacts with Tal1 (physical association; Zfp706 dna). chromatin immunoprecipitation assay, hematopoietic progenitor cell, hematopoietic cell line, PMID 19346495